CDKL3: innate immunity interactions
Curated in InnateDB. Organism: Homo sapiens.

- APP interacts with CDKL3 (physical association). protein array, PMID 21832049
- Phosphorylation of CDKL3 by SRPK1 (phosphorylation reaction; SRPK1 as enzyme, CDKL3 as enzyme target). protein kinase assay, PMID 23602568